MNXR203585: reaction in the MetaNetX namespace

Reaction: FADH2 (MNXM1105762) + 2 H(+) (MNXM1) + 4-methyl-2-oxopentanoate (MNXM404) = (2R)-hydroxy-4-methylpentanoate (MNXM1106763) + FAD (MNXM1364149)
Mass and charge balanced.
Compounds:
- FADH2 (MNXM1105762; chebi:58307), C27H33N9O15P2, charge -2, SMILES CC1=CC2=C(C=C1C)N(C[C@H](O)[C@H](O)[C@H](O)COP(=O)([O-])OP(=O)([O-])OC[C@H]1O[C@@H](N3C=NC4=C3N=CN=C4N)[C@H](O)[C@@H]1O)C1=C(N2)C(=O)NC(=O)N1
- H(+) (MNXM1; mnx:PROTON), H, charge 1, SMILES [H+]
- 4-methyl-2-oxopentanoate (MNXM404; chebi:17865), C6H9O3, charge -1, SMILES CC(C)CC(=O)C(=O)[O-]
- (2R)-hydroxy-4-methylpentanoate (MNXM1106763; chebi:55535), C6H11O3, charge -1, SMILES CC(C)C[C@@H](O)C(=O)[O-]
- FAD (MNXM1364149; chebi:57692), C27H33N9O15P2, charge 0, SMILES CC1=CC2=C(C=C1C)N(C[C@H](O)[C@H](O)[C@H](O)COP(=O)(O)OP(=O)(O)OC[C@H]1O[C@@H](N3C=NC4=C3N=CN=C4N)[C@H](O)[C@@H]1O)C1=NC(=O)NC(=O)C1=N2

The same reaction in each source database:
- Rhea 82499: (2R)-hydroxy-4-methylpentanoate + FAD + H(+) = 4-methyl-2-oxopentanoate + FADH2
